Organism: Escherichia coli APEC O1
EC: 3.2.2.9
Specific function: Catalyzes the irreversible cleavage of the glycosidic bond in both 5'-methylthioadenosine (MTA) and S-adenosylhomocysteine (SAH/AdoHcy) to adenine and the corresponding thioribose, 5'-methylthioribose and S-ribosylhomocysteine, respectively. Also cleaves 5'-deoxyadenosine, a toxic by-product of radical S-adenosylmethionine (SAM) enzymes, into 5-deoxyribose and adenine. Thus, is required for in vivo function of the radical SAM enzymes biotin synthase and lipoic acid synthase, that are inhibited by 5'-deoxyadenosine accumulation.
Domains: PNP_UDP_1 (PF01048)

Pathways:
Biosynthesis of amino acids (map01230); Cysteine and methionine metabolism (map00270); L-methionine biosynthesis via salvage pathway

Associated metabolites:
5-Deoxy-D-ribose

Gene Ontology:
Biological process: purine deoxyribonucleoside catabolic process; L-methionine salvage from S-adenosylmethionine; L-methionine salvage from methylthioadenosine
Molecular function: adenosylhomocysteine nucleosidase activity; methylthioadenosine nucleosidase activity

References:
PMID 17293413

Protein: 5'-methylthioadenosine/S-adenosylhomocysteine nucleosidase (gene MTNN, UniProt A1A7K5, HMDBP12339); also called MTA/SAH nucleosidase, MTAN, 5'-deoxyadenosine nucleosidase, 5'-methylthioadenosine nucleosidase, S-adenosylhomocysteine nucleosidase, DOA nucleosidase, dAdo nucleosidase, MTA nucleosidase, AdoHcy nucleosidase, SAH nucleosidase, SRH nucleosidase